Candidate Homo sapiens genes, from OCR of the figure and alias matching: APC, VWF, ICAM1, MMP9

Caption: Linking the protein C pathway with EPCR‐ and ICAM‐1‐binding IEs in cerebral malaria. (A), Effects of EPCR in the absence of Plasmodium falciparum‐IE. Thrombin (Thr) is produced by the interaction between tissue factor (TF) and circulating activated factor VII (VIIa) (1). Thrombin initiates the EPCR‐ and thrombomodulin (TM)‐facilitated activation of protein C (APC) that then inhibits thrombin production (2). APC uses EPCR as a coreceptor for cleavage of proteinase‐activated receptor 1 (PAR‐1). The EPCR‐APC activation of PAR‐1 inhibits the nuclear factor‐κB pathway and exerts anti‐inflammatory and anti‐apoptotic activity (3). S1P signaling results in decreased endothelial permeability, and S1P production leads to enhancement of tight junctions and protection of endothelial barrier integrity (4). Angiopoetin‐1 (Ang1) produced in response to the APC‐PAR‐1 interaction decreases Weibel‐Palade body (WPB) exocytosis by occupying Tie2 (5). (B), The impact of infected erythrocytes expressing EPCR‐bound PfEMP1 on the surface. The IE‐EPCR interaction activates endothelial cells to release pro‐inflammatory cytokines (IL‐1, TNFα) that induce shedding of EPCR and TM from the endothelial surface and increases expression of ICAM‐1 (6). The EPCR‐IE interaction results in reduced levels of APC and increased thrombin generation with fibrin deposition (7). Increased levels of thrombin shift the PAR‐1 response toward activation of the RhoA and NFκB with increased surface expression of ICAM‐1 on the endothelial cell (8). The shift in the PAR‐1 response inhibits S1P release resulting in loss of tight junctions, and compromises endothelial barrier function by causing localized vascular leaks (9). A reduction in Ang‐1 levels increases WPB exocytosis via Tie2 and production of von Willebrand Factor (vWF) and Ang2 (10). Increased levels of Ang‐2 further increase WPB exocytosis and contribute to the loss of endothelial barrier integrity and leakage (11). Platelets become activated by thrombin and cytokines, which leads to production of platelet microvesicles (12). Thrombin and activated platelets combine to form thrombi (13). Strings of vWF and activated platelets form complexes, which like thrombi impair the cerebral circulation. (C), The increase in ICAM‐1 (in panel B) allows IE expressing PfEMP1 with a shared DBLβ ICAM‐1 motif to adhere to the brain endothelium. A large proportion of the ICAM‐1‐adhering IEs might initially bind EPCR via their CIDRα1 domains
Paper: Cerebral Plasmodium falciparum malaria: The role of PfEMP1 in its pathogenesis and immunity, and PfEMP1‐based vaccines to prevent it. Anja Ramstedt Jensen, et al. Immunol Rev. 2020 Jan;293(1):230-252. PMC6972667, F4
Pathway figure: Linking the protein C pathway with EPCR‐ and ICAM‐1‐binding IEs in cerebral malaria
